Simplified diagram for the simultaneous oxidation of lactate and reduction of sulfide, based on data for the prominent SRB Desulfovibrio vulgaris Hildenborough
Hydrogen cross-feeders of the human gastrointestinal tract. Nick W. Smith, et al. Gut Microbes. 2019;10(3):270-288. PMC6546324, F3

Simplified diagram for the simultaneous oxidation of lactate and reduction of sulfide, based on data for the prominent SRB Desulfovibrio vulgaris Hildenborough. Both lactate oxidation and sulfate reduction occur in the cell cytoplasm. The protons and electrons produced during lactate oxidation are acted upon by a number of hydrogenase enzymes, with interconversion between H2, and 2H+ + 2e−. A proton gradient is maintained across the cytoplasmic membrane, enabling the synthesis of ATP by membrane-bound ATPase. * = ATP synthase; ~ = hydrogenase enzyme. See refs. , , and for full pathway descriptions.

Automatic matches of the figure's words to Homo sapiens gene names (unchecked): WDTC1
